Reaction: EpoR + Epo <-> Epo-EpoR complex (SABIO-RK)

Mus musculus: enzyme, Epor (P14753), Epo (P07321), Epo (P07321), Epor (P14753). Source: Covering a broad dynamic range: information processing at the erythropoietin receptor (PMID 20488988).
  - Epo-EpoR complex => EpoR + Epo; tissue BaF3 cell; rate const. 0.0002868 ± 2e-07 s^-1
Mus musculus: enzyme, Epor (P14753), Epo (P07321), Epor (P14753), Epo (P07321). Source: Covering a broad dynamic range: information processing at the erythropoietin receptor (PMID 20488988).
  - EpoR + Epo => Epo-EpoR complex; tissue BaF3 cell; unknown(Epo) 1.29e-10 ± 6e-12 M, concentration(Epo) 1e-11 to 2e-09 M, Kd(Epo) 1.64e-10 ± 2.8e-11 M, rate const. 1.749e+06 ± 1183 M^-1 s^-1